MNXR145482: Lysyl-tRNA synthetase

Reaction: diphosphate (MNXM11) + AMP (MNXM728294) + L-Lysine-tRNA (Lys) (MNXM741241) = L-lysine (MNXM1364268) + ATP (MNXM3) + a tRNALys (MNXM90881)
Not balanced or not checked.
Compounds:
- diphosphate (MNXM11; chebi:33019), HO7P2, charge -3, SMILES [H]OP(=O)([O-])OP(=O)([O-])[O-]
- AMP (MNXM728294; chebi:456215), C10H12N5O7P, charge -2, SMILES NC1=NC=NC2=C1N=CN2[C@@H]1O[C@H](COP(=O)([O-])[O-])[C@@H](O)[C@H]1O
- L-Lysine-tRNA (Lys) (MNXM741241; biggM:lystrna), C16H26N7O4*, charge 2, SMILES [*]CC1OC(N2C=NC3=C2N=CN=C3N)C(OC(=O)C([NH3+])CCCC[NH3+])C1O
- L-lysine (MNXM1364268; chebi:32551), C6H15N2O2, charge 1, SMILES [NH3+]CCCC[C@H]([NH3+])C(=O)[O-]
- ATP (MNXM3; chebi:30616), C10H12N5O13P3, charge -4, SMILES NC1=NC=NC2=C1N=CN2[C@@H]1O[C@H](COP(=O)([O-])OP(=O)([O-])OP(=O)([O-])[O-])[C@@H](O)[C@H]1O
- a tRNALys (MNXM90881; metacycM:LYS-tRNAs), C28H34N11O21P3*, charge -3, SMILES [*]OP(=O)([O-])OC[C@H]1O[C@@H](N2C=CC(N)=NC2=O)[C@H](O)[C@@H]1OP(=O)([O-])OC[C@H]1O[C@@H](N2C=CC(N)=NC2=O)[C@H](O)[C@@H]1OP(=O)([O-])OC[C@H]1O[C@@H](N2C=NC3=C(N)N=CN=C32)[C@H](O)[C@@H]1O
EC numbers: 6.1.1.6 (lysine--tRNA ligase)

The same reaction in each source database:
- BiGG LYSTRS (Lysyl-tRNA synthetase): AMP C10H12N5O7P + L-Lysine-tRNA (Lys) + Diphosphate = ATP C10H12N5O13P3 + L-Lysine + TRNA(Lys)
- BiGG LYSTRS_1 (Lysyl tRNA synthetase): AMP C10H12N5O7P + H+ + L-Lysine-tRNA (Lys) + Diphosphate = ATP C10H12N5O13P3 + L-Lysine + TRNA(Lys)
- BiGG LYSTRSm (Lysyl tRNA synthetase mitochondrial): AMP C10H12N5O7P + L-Lysine-tRNA (Lys) + Diphosphate = ATP C10H12N5O13P3 + L-Lysine + TRNA(Lys)
